Secondary metabolite metabolism: steps and enzymes across species

Class: Secondary metabolite metabolism. Curated in 1 organisms.

Members:
- FAD-dependent monooxygenase avaB (EC 1.-.-.-), 1 protein
- Kynurenine formamidase avaC (EC 3.5.1.9), 1 protein: N-formyl-L-kynurenine + H2O = L-kynurenine + formate + H(+)
- Arginine N-acetyltransferase avaD (EC 2.3.1.-), 1 protein
